Mivacurium
organism not stated, Comparative Toxicogenomics Database, MeSH D000077590

Mivacurium results in decreased activity of protein:
- HTR3A (PMID 10648343)

Interactions in context:
- BCHE affects the hydrolysis of Mivacurium (PMID 16884476)
- BCHE protein results in increased hydrolysis of Mivacurium (PMID 15688329, 9024049)
- BCHE protein results in increased metabolism of and results in decreased activity of Mivacurium (PMID 9890196)
